Working model of PKA’s role in trastuzumab resistance
Protein kinase A activation confers resistance to trastuzumab in human breast cancer cell lines. Long Gu, et al. Clin Cancer Res. ;15(23):7196-7206. PMC2787631, Figure 7

A working model of PKA’s role in trastuzumab resistance. The canonical mechanism of PKA activation is through cAMP-mediated release of regulatory subunits from the catalytic PKAc subunit of the enzyme. Release of the RIIα subunit by cAMP (red circles) is illustrated at the left of the figure. The green arrow indicates the down-regulation of PKA-RIIα in trastuzumab-resistant cell lines, also postulated to activate PKAc. The righthand portion of the figure illustrates stimulation of the PI3K/Akt pathway by Her2/Her3 heterodimers, the predominant receptor tyrosine kinase pathway in BT474 cells, and blockage (red X) of the Her2 component of that pathway by trastuzumab. Dashed lines and question marks indicate hypothetical pathways that might be impacted by activated PKA in BT/HerR cells to mediate sustained PI3K/Akt signaling and trastuzumab resistance. These include direct activation of EGFR or PI3K and indirect activation of pAkt by inhibition of PP-1 (see text). The activation of PI3K/Akt via EGFR (either as a homodimer or as a heterodimer with Her3) upon trastuzumab-mediated inhibition of Her2 is also hypothetical, but consistent with our earlier studies of BT/HerR cells ().

Text mining of the figure suggests these Homo sapiens genes: PTEN, PDK2, PDK1, EGFR
